A drug

## Properties
- Formula: C8H3Cl2N3O4
- Exact mass: 274.9501
- Mol weight: 276.03

## Efficacy
- NMDA receptor antagonist

## Pathways of the targets
- Neuroactive ligand-receptor interaction (hsa04080)
- Glutamatergic synapse (hsa04724)
- Dopaminergic synapse (hsa04728)

## Interactions
- Drug interaction

## Class
- Neuropsychiatric agent
- DG01498  NMDA receptor antagonist

Name of this drug: Licostinel (USAN/INN)
KEGG drug D04728

## Classification
- Drug groups > Neuropsychiatric agent > DG01498  NMDA receptor antagonist
- Target-based classification of drugs > Ion channels > Ligand-gated ion channels > Glutamate (ionotropic), NMDA > GRIN (NMDAR)

## Cross-references
- CAS: 153504-81-5
- PubChem: 47206551
- LigandBox: D04728
